# Bifunctional aspartokinase/homoserine dehydrogenase 1 (thrA, b0002, UniProt P00561); also called Aspartokinase I/homoserine dehydrogenase I, AKI-HDI, Aspartokinase, Homoserine dehydrogenase

Organism: Escherichia coli K-12 MG1655
EC: 2.7.2.4, 1.1.1.3
General function: Involved in amino acid binding
Specific function: L-homoserine + NAD(P)(+) = L-aspartate 4- semialdehyde + NAD(P)H

## Reactions
L-Aspartate-semialdehyde + Hydrogen ion + NADPH => NADP + L-Homoserine
L-Homoserine + NAD(P)(+) => L-Aspartate-semialdehyde + NAD(P)H

## Metabolites
Adenosine triphosphate; ADP; Hydrogen ion; L-Aspartate-semialdehyde; L-Aspartic acid; L-Aspartyl-4-phosphate; L-Homoserine; NAD; NADH; NADP; NADPH

## Gene Ontology
Function: amino acid binding; aspartate kinase activity; binding; carboxylic acid binding; catalytic activity; homoserine dehydrogenase activity; NADP or NADPH binding; nucleotide binding; oxidoreductase activity; oxidoreductase activity, acting on CH-OH group of donors; oxidoreductase activity, acting on the CH-OH group of donors, NAD or NADP as acceptor; phosphotransferase activity, carboxyl group as acceptor; transferase activity; transferase activity, transferring phosphorus-containing groups
Process: aspartate family amino acid biosynthetic process; cellular amino acid and derivative metabolic process; cellular amino acid biosynthetic process; cellular amino acid metabolic process; cellular metabolic process; metabolic process; oxidation reduction

## References
PMID 9278503, PMID 7610040, PMID 390305, PMID 6277952, PMID 16738553, PMID 7003595, PMID 2410621, PMID 387092, PMID 1630901, PMID 6298218